A KEGG ortholog group

Reactions catalysed
* 2-Amino-2-deoxyisochorismate + FMN <=> 3-(1-Carboxyvinyloxy)anthranilate + Reduced FMN (R09559)

Pathways
* Biosynthesis of enediyne antibiotics (map01059)
* Metabolic pathways (map01100)
* Biosynthesis of secondary metabolites (map01110)

Modules
* C-1027 benzoxazolinate moiety biosynthesis, chorismate => benzoxazolinyl-CoA (M00826)

Functional classification
* Enzymes > 1. Oxidoreductases > 1.3  Acting on the CH-CH group of donors > 1.3.8  With a flavin as acceptor > 1.3.8.16  this ortholog

The ortholog described above: 2-amino-4-deoxychorismate dehydrogenase
KEGG ortholog K20156
Symbol: sgcG
EC: 1.3.8.16

Cross-references
* COG: COG0655

References
* Liu W et al. Biosynthesis of the enediyne antitumor antibiotic C-1027. Science 297:1170-3 (2002) doi:10.1126/science.1072110
* Van Lanen SG et al. Biosynthesis of the enediyne antitumor antibiotic C-1027 involves a new branching point in chorismate metabolism. Proc Natl Acad Sci U S A 105:494-9 (2008) doi:10.1073/pnas.0708750105
